Pathway figure: Polymicrobial synergy and dysbiosis in inflammatory disease
Paper: Polymicrobial synergy and dysbiosis in inflammatory disease. Richard J. Lamont, et al. Trends Mol Med. ;21(3):172-183. PMC4352384, Figure 5
Automatic matches of the figure's words to Homo sapiens gene names (unchecked): TLR2, TLR1, SMURF1, MYD88, MAL, RHOA

Caption: P. gingivalis co-activates TLR2 and C5aR in neutrophils, and the resulting crosstalk leads to E3 ubiquitin ligase Smurf1-dependent ubiquitination and proteasomal degradation of MyD88, thereby inhibiting a host-protective antimicrobial response. Moreover, the C5aR-TLR2 crosstalk activates PI3K, which prevents phagocytosis through inhibition of RhoA activation and actin polymerization, while stimulating an inflammatory response. In contrast to MyD88, another TLR2 adaptor, Mal, is involved in the subversive pathway and acts upstream of PI3K. The integrated mechanism provides ‘bystander’ protection to otherwise susceptible bacterial species and promotes polymicrobial dysbiotic inflammation in vivo. Reproduced from [] with permission.
